igf2b (ZFIN:ZDB-GENE-030131-2935)
Organism: Danio rerio
Type: Gene Ontology causal activity model

Annotated activities:
- igf2b has insulin-like growth factor receptor binding [direct assay: PMID 19759899]
- igf2b acts causally upstream of or within sprouting angiogenesis [mutant phenotype: PMID 29951828]
- igf2b acts causally upstream of or within pronephros development [mutant phenotype: PMID 19443571]
- igf2b acts causally upstream of or within notochord development [mutant phenotype: PMID 19443571]
- igf2b acts causally upstream of or within fin regeneration [mutant phenotype: PMID 20179093]
- igf2b acts causally upstream of or within somitogenesis [mutant phenotype: PMID 19443571]
- igf2b acts causally upstream of or within forebrain development [mutant phenotype: PMID 19443571]